The Immune Evasion Protein, ICP47 (ICP47) Family (TC 8.A.72)

Transporter Classification Database family. Class 8: Accessory Factors Involved in Transport; subclass 8.A: Auxiliary transport proteins. 3 transport systems.

8.A.72.1.1  ICP47 protein of 88 aas with a more hydrophobic C-terminal half compared to the N-terminal half. This protein blocks the activity of the TAP tranporter (TC# 3.A.1.209.1) preventing transport of processed foreign peptides to the ER lumen for presentation to MHC proteins (York et al. 1994). The structure of human TAP bound to ICP47 has been solved by electron cryo-microscopy (cryo-EM) to 4.0 A (Oldham et al. 2016). The structure shows that ICP47 traps TAP in an inactive conformation distinct from those of the normal transport cycle. The specificity and potency of ICP47 inhibition result from contacts between the tip of the helical hairpin and the apex of the transmembrane cavity. Thus, a clear molecular description of immune evasion by a persistent virus is available (Oldham et al. 2016).
Example: ICP47 of Human herpesvirus 1 (HHV-1) (Human herpes simplex virus 1)
Protein: US12 (P03170) - ICP47 protein - Human herpesvirus 1 (strain 17) (HHV-1) (Human herpes simplex virus 1) - Host cytoplasm
Structures: 1QLO

8.A.72.1.2  TAP transporter inhibitor ICP47 of 78 aas
Example: ICP47 of Papiine herpesvirus 2 (Herpesvirus papio 2)
Protein: US12 (Q7TLC4) - ICP47 protein - Cercopithecine herpesvirus 16 (CeHV-16) (Herpesvirus papio 2) - Host cytoplasm

8.A.72.1.3  TAP transporter inhibitor ICP47 of 81 aas
Example: ICP47 of Macacine herpesvirus 1
Protein: AIA09566 - AIA09566.1 TAP transporter inhibitor ICP47 - Macacine alphaherpesvirus 1